1-deoxy-D-xylulose 5-phosphate biosynthesis in Escherichia coli O157:H7

Class: Metabolic intermediate biosynthesis

Sub-pathway: 1-deoxy-D-xylulose 5-phosphate from D-glyceraldehyde 3-phosphate and pyruvate
Step 1 of 1: 1-deoxy-D-xylulose-5-phosphate synthase, gene dxs (Z0523), UniProt Q8XE76, EC 2.2.1.7
  D-glyceraldehyde 3-phosphate + pyruvate + H(+) = 1-deoxy-D-xylulose 5-phosphate + CO2 [RHEA:12605]
  Cofactors: Mg(2+), thiamine diphosphate
  Function: Catalyzes the acyloin condensation reaction between C atoms 2 and 3 of pyruvate and glyceraldehyde 3-phosphate to yield 1-deoxy-D-xylulose-5-phosphate (DXP).
  Evidence for the pathway: by sequence model
